Category: Lymphoblast
Organism: Homo sapiens
Source: UniProt tissue, tissue

Members (4):
1. ARHGAP6, AXIN2, DPY19L2P2, EDAR